MNXR157714: Galactolipid galactosyltransferase(18:1(9Z)/16:1(9Z))

Reaction: Digalactosyldiacylglycerol (1-(9Z)-octadecenoyl,2-(9Z)-hexadecenoyl, 18:1(9Z)/16:1(9Z)) + 1,2-Diacyl-sn-glycerol (1-(9Z)-octadecenoyl,2-hexadecanoyl, 18:1(9Z)/16:0) = Monogalactosyldiacylglycerol (1-(9Z)-octadecenoyl,2-hexadecanoyl, 18:1(9Z)/16:0) + Monogalactosyldiacylglycerol (1-(9Z)-octadecenoyl,2-(9Z)-hexadecenoyl, 18:1(9Z)/16:1(9Z))
Not balanced or not checked.
Compounds:
- Digalactosyldiacylglycerol (1-(9Z)-octadecenoyl,2-(9Z)-hexadecenoyl, 18:1(9Z)/16:1(9Z)) (MNXM146384; biggM:dgdg1819Z1619Z)
- 1,2-Diacyl-sn-glycerol (1-(9Z)-octadecenoyl,2-hexadecanoyl, 18:1(9Z)/16:0) (MNXM146745; biggM:12dgr1819Z160)
- Monogalactosyldiacylglycerol (1-(9Z)-octadecenoyl,2-hexadecanoyl, 18:1(9Z)/16:0) (MNXM146593; biggM:mgdg1819Z160)
- Monogalactosyldiacylglycerol (1-(9Z)-octadecenoyl,2-(9Z)-hexadecenoyl, 18:1(9Z)/16:1(9Z)) (MNXM147159; biggM:mgdg1819Z1619Z)

The same reaction in each source database:
- BiGG GGGT_OLE_HDE_5_h (Galactolipid galactosyltransferase(18:1(9Z)/16:1(9Z))): 1,2-Diacyl-sn-glycerol (1-(9Z)-octadecenoyl,2-hexadecanoyl, 18:1(9Z)/16:0) + Digalactosyldiacylglycerol (1-(9Z)-octadecenoyl,2-(9Z)-hexadecenoyl, 18:1(9Z)/16:1(9Z)) = Monogalactosyldiacylglycerol (1-(9Z)-octadecenoyl,2-hexadecanoyl, 18:1(9Z)/16:0) + Monogalactosyldiacylglycerol (1-(9Z)-octadecenoyl,2-(9Z)-hexadecenoyl, 18:1(9Z)/16:1(9Z))
